ModelSEED biochemistry: EC 1.14.13 (part 9 of 9)

1155 reactions.

echinenone,NADH:oxygen 3-oxidoreductase (rxn15689): NADH + O2 + H+ + Echinenone => H2O + NAD + 3-Hydroxyechinenone. EC 1.14.13.129; KEGG R07562
3-hydroxyechinenone,NADH:oxygen 3'-oxidoreductase (rxn15692): NADH + O2 + H+ + 3-Hydroxyechinenone => H2O + NAD + Adonixanthin. EC 1.14.13.129; KEGG R07570
alpha-cryptoxanthin,NADH:oxygen 3-oxidoreductase (rxn15706): NADH + O2 + H+ + alpha-Cryptoxanthin => H2O + NAD + Lutein. EC 1.14.13.129; KEGG R07851
beta-carotene,NADH:oxygen oxidoreductase (3,3'-hydroxylating) (rxn16595): 2 NADH + 2 O2 + 2 H+ + beta-Carotene => 2 H2O + 2 NAD + Zeaxanthin. EC 1.14.13.129; KEGG R09747; MetaCyc RXN1F-152; also called CrtZ; beta-carotene 3,3'-monooxygenase; beta-carotene 3-hydroxylase; beta-carotene,NADH:oxygen 3-oxidoreductase
RXN-5961.c (rxn24123): NADPH + O2 + H+ + alpha-Carotene => H2O + NADP + Zeinoxanthin. EC 1.14.13.129, 1.14.99.-; MetaCyc RXN-5961
RXN-8039.c (rxn24577): O2 + beta-Zeacarotene + Donor-H2 <=> H2O + Acceptor + 7',8'-dihydro-beta,psi-carotene-3-ol. EC 1.14.13.129, 1.14.99.-; MetaCyc RXN-8039; also called beta-carotene 3-hydroxylase; not balanced as written (CPDFORMERROR)
RXN-5961.d (rxn28313): NADPH + O2 + H+ + alpha-Carotene => H2O + NADP + Zeinoxanthin. EC 1.14.13.129, 1.14.99.-; MetaCyc RXN-5961; obsolete duplicate of rxn24123, rxn38394
CrtZ (rxn28386): NADH + O2 + H+ + beta-Carotene => H2O + NAD + beta-Cryptoxanthin. EC 1.14.13.129; KEGG R07558; also called beta-carotene 3,3'-monooxygenase; beta-carotene 3-hydroxylase
CrtZ (rxn28387): NADH + O2 + H+ + beta-Cryptoxanthin => H2O + NAD + Zeaxanthin. EC 1.14.13.129; KEGG R07559; also called beta-carotene 3,3'-monooxygenase; beta-carotene 3-hydroxylase
RXN1F-152.d (rxn28804): 2 NADH + 2 O2 + 2 H+ + beta-Carotene => 2 H2O + 2 NAD + Zeaxanthin. EC 1.14.13.129; KEGG R09747; MetaCyc RXN1F-152; also called CrtZ; beta-carotene 3,3'-monooxygenase; beta-carotene 3-hydroxylase; beta-carotene,NADH:oxygen 3-oxidoreductase; obsolete duplicate of rxn16595
RXN-5961.r (rxn38394): NADPH + O2 + H+ + alpha-Carotene => H2O + NADP + Zeinoxanthin. EC 1.14.13.129, 1.14.99.-; MetaCyc RXN-5961; obsolete duplicate of rxn24123, rxn28313
beta-carotene 3-hydroxylase (rxn38449): O2 + beta-Carotene + Donor-H2 <=> H2O + beta-Cryptoxanthin + Acceptor. EC 1.14.13.129; not balanced as written (CPDFORMERROR)
beta-carotene 3-hydroxylase (rxn38450): O2 + beta-Cryptoxanthin + Donor-H2 <=> H2O + Zeaxanthin + Acceptor. EC 1.14.13.129; not balanced as written (CPDFORMERROR)
beta-carotene 3-hydroxylase (rxn38451): O2 + beta-Zeacarotene + Donor-H2 <=> H2O + Acceptor + 7',8'-dihydro-beta,psi-carotene-3-ol. EC 1.14.13.129, 1.14.99.-; MetaCyc RXN-8039; not balanced as written (CPDFORMERROR); obsolete duplicate of rxn24577
pyrrole-2-carboxylate,NADH:oxygen oxidoreductase (5-hydroxylating) (rxn16429): NADH + O2 + H+ + Pyrrole-2-carboxylate => H2O + NAD + 5-Hydroxypyrrole-2-carboxylate. EC 1.14.13.130; KEGG R09586; MetaCyc RXN-12222; Rhea 30351, 30352, 30353, 30354; also called pyrrole-2-carboxylate monooxygenase; pyrrole-2-carboxylate oxygenase
dimethyl sulfide,NADH:oxygen oxidoreductase (rxn16628): NADH + O2 + H+ + Methyl sulfide => H2O + NAD + Formaldehyde + MTTL. EC 1.14.13.131; KEGG R09786; MetaCyc RXN-9740; Rhea 31355, 31356, 31357, 31358; also called dimethyl-sulfide monooxygenase; dimethylsulfide monooxygenase
squalene,NADPH:oxygen oxidoreductase (2,3-epoxidizing) (rxn02063): NADPH + O2 + H+ + Supraene => H2O + NADP + Squalene 2,3-oxide. EC 1.14.13.132, 1.14.99.7; KEGG R02874; MetaCyc SQUALENE-MONOOXYGENASE-RXN; BiGG ERG1, SQLEer, SQLEr; also called Squalene epoxidase; Squalene epoxidase (NADP); Squalene monooxygenase; Squalene,hydrogen-donor:oxygen oxidoreductase (2,3-epoxidizing)
squalene,NADPH:oxygen oxidoreductase (2,3-epoxidizing) (rxn06266): O2 + Supraene + AH2 <=> H2O + Squalene 2,3-oxide + A. EC 1.14.13.132; KEGG R02873; also called Squalene,hydrogen-donor:oxygen oxidoreductase (2,3-epoxidizing); not balanced as written (MI:H:2/N:1/R:1)
squalene-2,3-epoxide cyclase (rxn27213): NADPH + O2 + H+ + Supraene => H2O + NADP + Squalene 2,3-oxide. EC 1.14.13.132, 1.14.99.7; KEGG R02874; MetaCyc SQUALENE-MONOOXYGENASE-RXN; BiGG ERG1, SQLEer, SQLEr; also called Squalene epoxidase; Squalene epoxidase (NADP); Squalene monooxygenase; Squalene,hydrogen-donor:oxygen oxidoreductase (2,3-epoxidizing); obsolete duplicate of rxn02063, rxn38679
RXN66-282.e (rxn38679): NADPH + O2 + H+ + Supraene => H2O + NADP + Squalene 2,3-oxide. EC 1.14.13.132, 1.14.99.7; KEGG R02874; MetaCyc SQUALENE-MONOOXYGENASE-RXN; BiGG ERG1, SQLEer, SQLEr; also called Squalene epoxidase; Squalene epoxidase (NADP); Squalene monooxygenase; Squalene,hydrogen-donor:oxygen oxidoreductase (2,3-epoxidizing); obsolete duplicate of rxn02063, rxn27213
pentalenene,NADPH:oxygen 13-oxidoreductase (hydroxylating) (rxn16653): NADPH + O2 + H+ + Pentalenene => H2O + NADP + Pentalen-13-ol. EC 1.14.13.133; KEGG R09812; MetaCyc RXN-12649; also called PtlI; pentalenene oxygenase; pentalenene,NADPH:oxygen 13-oxidoreductase
pentalen-13-ol,NADPH:oxygen 13-oxidoreductase (rxn16654): NADPH + O2 + H+ + Pentalen-13-ol => 2 H2O + NADP + Pentalen-13-al. EC 1.14.13.133; KEGG R09813; MetaCyc RXN-12650; also called PtlI; pentalen-13-ol oxygenase; pentalenene,NADPH:oxygen 13-oxidoreductase
pentalenene,NADPH:oxygen 13-oxidoreductase (rxn16655): 2 NADPH + 2 O2 + 2 H+ + Pentalenene => 3 H2O + 2 NADP + Pentalen-13-al. EC 1.14.13.133; KEGG R09814; MetaCyc RXN-13400; also called pentalenene oxygenase
beta-amyrin,NADPH:oxygen 11-oxidoreductase (hydroxylating) (rxn16656): NADPH + O2 + H+ + beta-Amyrin => H2O + NADP + 11alpha-Hydroxy-beta-amyrin. EC 1.14.13.134; KEGG R09815; MetaCyc RXN-12681; also called beta-amyrin monooxygenase
11alpha-hydroxy-beta-amyrin,NADPH:oxygen 11-oxidoreductase (rxn16657): NADPH + O2 + H+ + 11alpha-Hydroxy-beta-amyrin => 2 H2O + NADP + 11-Oxo-beta-amyrin. EC 1.14.13.134; KEGG R09816; MetaCyc RXN-12682; also called 11alpha-hydroxy-beta-amyrin dehydrogenase
beta-amyrin,NADPH:oxygen oxidoreductase (rxn16658): 2 NADPH + 2 O2 + 2 H+ + beta-Amyrin => 3 H2O + 2 NADP + 11-Oxo-beta-amyrin. EC 1.14.13.134; KEGG R09817; MetaCyc RXN-12680; also called CYP88D6; beta-amyrin 11-oxidase; beta-amyrin,NADPH:oxygen oxidoreductase (hydroxylating)
1-hydroxy-2-naphthoate,NADPH:oxygen oxidoreductase (2-hydroxylating, decarboxylating) (rxn16659): NADPH + O2 + 2 H+ + 1-Hydroxy-2-naphthoate => H2O + NADP + CO2 + 1,2-Naphthalenediol. EC 1.14.13.135; KEGG R09818; MetaCyc RXN-12763; Rhea 31571, 31572, 31573, 31574; also called 1-hydroxy-2-naphthoate hydroxylase; 1-hydroxy-2-naphthoate,NAD(P)H:oxygen oxidoreductase (2-hydroxylating, decarboxylating); 1-hydroxy-2-naphthoic acid hydroxylase
1-hydroxy-2-naphthoate,NAD(P)H:oxygen oxidoreductase (2-hydroxylating, decarboxylating) (rxn23162): O2 + 2 H+ + 1-Hydroxy-2-naphthoate + NADH-P-OR-NOP <=> H2O + CO2 + 1,2-Naphthalenediol + NAD-P-OR-NOP. EC 1.14.13.135; MetaCyc RXN-12763; also called 1-hydroxy-2-naphthoate hydroxylase; 1-hydroxy-2-naphthoic acid hydroxylase
liquiritigenin,NADPH:oxygen oxidoreductase (isoflavanone-forming) (rxn07591): NADPH + O2 + H+ + Liquiritigenin => H2O + NADP + 2,7,4'-Trihydroxyisoflavanone. EC 1.14.13.136, 1.14.13.86; KEGG R07777; MetaCyc RXN-3283; also called 2-hydroxyisoflavanone synthase (ambiguous); CYT93C; IFS; isoflavonoid synthase
2-hydroxyisoflavanone synthase (ambiguous) (rxn23848): NADPH + O2 + H+ + Liquiritigenin => H2O + NADP + 2,7,4'-Trihydroxyisoflavanone. EC 1.14.13.136, 1.14.13.86; KEGG R07777; MetaCyc RXN-3283; also called CYT93C; IFS; isoflavonoid synthase; liquiritigenin,NADPH:oxygen oxidoreductase (hydroxylating, aryl migration); obsolete duplicate of rxn07591
indole,NADPH:oxygen oxidoreductase (2-hydroxylating) (rxn05113): NADPH + O2 + H+ + indol => H2O + NADP + Indolin-2-one. EC 1.14.13.137; KEGG R07403; MetaCyc RXN-6681; also called indole-2-monooxygenase
indole-2-monooxygenase (rxn24186): O2 + H+ + indol + NADH-P-OR-NOP <=> H2O + Indolin-2-one + NAD-P-OR-NOP. EC 1.14.13.137; MetaCyc RXN-6681
indole-2-monooxygenase (rxn37271): NADH + O2 + H+ + indol => H2O + NAD + Indolin-2-one. EC 1.14.13.137; MetaCyc RXN-6681
RXN-6681.r (rxn39037): O2 + H+ + indol + NADH-P-OR-NOP <=> H2O + Indolin-2-one + NAD-P-OR-NOP. EC 1.14.13.137; MetaCyc RXN-6681; also called indole-2-monooxygenase; obsolete duplicate of rxn24186
RXN-6681.r.cornexp.NADP_NADPH (rxn39038): NADPH + O2 + H+ + indol => H2O + NADP + Indolin-2-one. EC 1.14.13.137; KEGG R07403; MetaCyc RXN-6681; also called indole,NADPH:oxygen oxidoreductase (2-hydroxylating); indole-2-monooxygenase; obsolete duplicate of rxn05113
RXN-6681.r.cornexp.NAD_NADH (rxn39039): NADH + O2 + H+ + indol => H2O + NAD + Indolin-2-one. EC 1.14.13.137; MetaCyc RXN-6681; also called indole-2-monooxygenase; obsolete duplicate of rxn37271
indolin-2-one,NADPH:oxygen oxidoreductase (3-hydroxylating) (rxn05130): NADPH + O2 + H+ + Indolin-2-one => H2O + NADP + Dioxindole. EC 1.14.13.138; KEGG R07421; MetaCyc RXN-6682; also called indolin-2-one monooxygenase
indolin-2-one monooxygenase (rxn24188): O2 + H+ + Indolin-2-one + NADH-P-OR-NOP <=> H2O + Dioxindole + NAD-P-OR-NOP. EC 1.14.13.138; MetaCyc RXN-6682
indolin-2-one monooxygenase (rxn37272): NADH + O2 + H+ + Indolin-2-one => H2O + NAD + Dioxindole. EC 1.14.13.138; MetaCyc RXN-6682
3-hydroxyindolin-2-one,NADPH:oxygen oxidoreductase (2-hydroxy-2H-1,4-benzoxazin-3(4H)-one-forming) (rxn05131): NADPH + O2 + H+ + Dioxindole => H2O + NADP + HBOA. EC 1.14.13.139; KEGG R07422; MetaCyc RXN-6683; also called 3-hydroxyindolin-2-one monooxygenase (HBOA-forming)
3-hydroxyindolin-2-one monooxygenase (HBOA-forming) (rxn24190): O2 + H+ + Dioxindole + NADH-P-OR-NOP <=> H2O + HBOA + NAD-P-OR-NOP. EC 1.14.13.139; MetaCyc RXN-6683
3-hydroxyindolin-2-one monooxygenase (HBOA-forming) (rxn37273): NADH + O2 + H+ + Dioxindole => H2O + NAD + HBOA. EC 1.14.13.139; MetaCyc RXN-6683
2-hydroxy-2H-1,4-benzoxazin-3(4H)-one,NADPH:oxygen oxidoreductase (N-hydroxylating) (rxn05132): NADPH + O2 + H+ + HBOA => H2O + NADP + DIBOA. EC 1.14.13.140; KEGG R07423; MetaCyc RXN-6684; also called 2-hydroxy-1,4-benzoxazin-3-one monooxygenase
2-hydroxy-1,4-benzoxazin-3-one monooxygenase (rxn24192): O2 + H+ + HBOA + NADH-P-OR-NOP <=> H2O + DIBOA + NAD-P-OR-NOP. EC 1.14.13.140; MetaCyc RXN-6684
2-hydroxy-1,4-benzoxazin-3-one monooxygenase (rxn37274): NADH + O2 + H+ + HBOA => H2O + NAD + DIBOA. EC 1.14.13.140; MetaCyc RXN-6684
cholest-4-en-3-one,NADH:oxygen oxidoreductase (26-hydroxylating) (rxn16700): NADH + O2 + H+ + Cholestenone => H2O + NAD + 26-Hydroxycholest-4-en-3-one. EC 1.14.13.141; KEGG R09859
cholest-4-en-3-one 26-monooxygenase (rxn23197): NADH + O2 + H+ + Cholestenone => H2O + NAD + 3-oxocholest-4-en-26-ol. EC 1.14.13.141; MetaCyc RXN-12848
androsta-1,4-diene-3,17-dione,NADH:oxygen oxidoreductase (9alpha-hydroxylating) (rxn16701): NADH + O2 + H+ + Androsta-1,4-diene-3,17-dione => H2O + NAD + 9alpha-Hydroxyandrosta-1,4-diene-3,17-dione. EC 1.14.13.142; KEGG R09860; MetaCyc RXN-12691; also called 3-ketosteroid 9alpha-monooxygenase
ent-isokaurene,NADPH:oxygen oxidoreductase (hydroxylating) (rxn16702): NADPH + O2 + H+ + ent-Isokaurene => H2O + NADP + ent-2alpha-Hydroxyisokaurene. EC 1.14.13.143; KEGG R09861; MetaCyc RXN-12879, RXN-18940; also called ent-isokaurene C2-hydroxylase
9beta-pimara-7,15-diene,NADPH:oxygen 19-oxidoreductase (rxn16703): NADPH + O2 + H+ + 9beta-Pimara-7,15-diene => H2O + NADP + 9beta-Pimara-7,15-dien-19-ol. EC 1.14.13.144; KEGG R09862; MetaCyc RXN-12880; also called (-)-9beta-pimara-7,15-diene monooxygenase
9beta-pimara-7,15-dien-19-ol,NADPH:oxygen 19-oxidoreductase (rxn16704): NADPH + O2 + H+ + 9beta-Pimara-7,15-dien-19-ol => 2 H2O + NADP + 9beta-Pimara-7,15-dien-19-al. EC 1.14.13.144; KEGG R09863; MetaCyc RXN-12881; also called (-)-9beta-pimara-7,15-dien-19-ol dehydrogenase
9beta-pimara-7,15-dien-19-al,NADPH:oxygen 19-oxidoreductase (rxn16705): NADPH + O2 + 9beta-Pimara-7,15-dien-19-al => H2O + NADP + 9beta-Pimara-7,15-dien-19-oate. EC 1.14.13.144; KEGG R09864; MetaCyc RXN-12882; also called (-)-9beta-pimara-7,15-dien-19-al monooxygenase
9beta-pimara-7,15-diene,NADPH:oxygen 19-oxidoreductase (rxn16706): 3 NADPH + 3 O2 + 2 H+ + 9beta-Pimara-7,15-diene => 4 H2O + 3 NADP + 9beta-Pimara-7,15-dien-19-oate. EC 1.14.13.144; KEGG R09865; MetaCyc RXN-12883; also called 9beta-pimara-7,15-diene oxidase
stemod-13(17)-ene,NADPH:oxygen 19-oxidoreductase (rxn16759): 3 NADPH + 3 O2 + 2 H+ + Stemod-13(17)-ene => 4 H2O + 3 NADP + syn-Stemoden-19-oate. EC 1.14.13.144; KEGG R09921
ent-cassa-12,15-diene,NADPH:oxygen 11-oxidoreductase (rxn16707): NADPH + O2 + H+ + ent-Cassa-12,15-diene => H2O + NADP + ent-11beta-Hydroxycassa-12,15-diene. EC 1.14.13.145; KEGG R09866; MetaCyc RXN-12884; also called ent-cassa-12,15-diene 11-hydroxylase
unnamed reaction (rxn45029): O2 + 5alpha-Acetoxytaxa-4(20),11(12)-dien-10beta-ol + Reduced flavin <=> H2O + H+ + Flavin + 10beta,14beta-dihydroxytaxa-4(20),11-dien-5alpha-yl acetate. EC 1.14.13.146; MetaCyc RXN-8855
taxusin,NADPH:oxygen 7-oxidoreductase (rxn16709): NADPH + O2 + H+ + Taxusin => H2O + NADP + 7beta-Hydroxytaxusin. EC 1.14.13.147; KEGG R09868; MetaCyc RXN-12885; Rhea 31975, 31976, 31977, 31978; also called taxoid 7beta-hydroxylase
unnamed reaction (rxn41246): O2 + Reduced flavin + 2alpha-hydroxytaxusin <=> H2O + H+ + Flavin + 2alpha, 7beta-dihydroxytaxusin. EC 1.14.13.147; MetaCyc RXN-13488
N,N,N-trimethylamine,NADPH:oxygen oxidoreductase (N-oxide-forming) (rxn03899): NADH + O2 + (CH3)3N => H2O + NAD + (CH3)3NO. EC 1.14.13.148, 1.14.13.8; KEGG R05623; MetaCyc RXN-12900; also called trimethylamine monooxygenase
N,N,N-trimethylamine,NADPH:oxygen oxidoreductase (N-oxide-forming) (rxn39508): NADPH + O2 + (CH3)3N => H2O + NADP + (CH3)3NO. EC 1.14.13.148; KEGG R05623; MetaCyc RXN-12900; Rhea 31979, 31980, 31981, 31982
phenylacetyl-CoA:oxygen oxidoreductase (1,2-epoxidizing) (rxn16679): NADPH + O2 + H+ + Phenylacetyl-CoA => H2O + NADP + 2-(1,2-Epoxy-1,2-dihydrophenyl)acetyl-CoA. EC 1.14.13.149; KEGG R09838; MetaCyc RXN0-2042; Rhea 32171, 32172, 32173, 32174; also called phenylacetyl-CoA 1,2-epoxidase
alpha-humulene,NADPH:oxygen 10-oxidoreductase (rxn16774): NADPH + O2 + H+ + Humulene => H2O + NADP + 10-Hydroxy-alpha-humulene. EC 1.14.13.150; KEGG R09934; MetaCyc RXN-10628; also called CYP71BA1; alpha-humulene 10-hydroxylase
linalool,NADH:oxygen oxidoreductase (8-hydroxylating) (rxn06667): O2 + Linalool + AH2 <=> H2O + (E)-3,7-Dimethylocta-1,6-diene-3,8-diol + A. EC 1.14.13.151, 1.14.99.28; KEGG R04366; also called (8-hydroxylating); 3,7-Dimethylocta-1,6-dien-3-ol, hydrogen-donor:oxygen oxidoreductase; not balanced as written (MI:H:2/N:1/R:1)
(+)-linalool,NADH:oxygen oxidoreductase (8-hydroxylating) (rxn16760): NADH + O2 + H+ + (+)-Linalool => H2O + NAD + (E)-3,7-Dimethylocta-1,6-diene-3,8-diol. EC 1.14.13.151; KEGG R09922
(-)-linalool,NADH:oxygen oxidoreductase (8-hydroxylating) (rxn16761): NADH + O2 + H+ + (-)-Linalool => H2O + NAD + (E)-3,7-Dimethylocta-1,6-diene-3,8-diol. EC 1.14.13.151; KEGG R09923
linalool,NADH:oxygen oxidoreductase (8-hydroxylating) (rxn16763): 2 NADH + 2 O2 + 2 H+ + Linalool => 3 H2O + 2 NAD + (6E)-8-Oxolinalool. EC 1.14.13.151; KEGG R09925
linalool,NADH:oxygen oxidoreductase (8-hydroxylating) (rxn16764): 2 NADH + 2 O2 + 2 H+ + (-)-Linalool => 3 H2O + 2 NAD + (6E)-8-Oxolinalool. EC 1.14.13.151; KEGG R09925
linalool,NADH:oxygen oxidoreductase (8-hydroxylating) (rxn16765): 2 NADH + 2 O2 + 2 H+ + (+)-Linalool => 3 H2O + 2 NAD + (6E)-8-Oxolinalool. EC 1.14.13.151; KEGG R09925
linalool 8-monooxygenase (rxn23279): 2 NADH + 2 O2 + 2 H+ + Linalools => 3 H2O + 2 NAD + (6E)-8-Oxolinalool. EC 1.14.13.151; MetaCyc RXN-12967
geraniol,reduced-flavoprotein:oxygen oxidoreductase (8-hydroxylating) (rxn14390): O2 + Geraniol + Reduced flavoprotein <=> H2O + Oxidized flavoprotein + 8-Hydroxygeraniol. EC 1.14.13.152; KEGG R08785; also called geraniol,reduced-flavoprotein:oxygen oxidoreductase(8-hydroxylating); not balanced as written (CPDFORMERROR)
geraniol 8-hydroxylase (rxn24680): NADPH + O2 + H+ + Geraniol => H2O + NADP + 8-Hydroxygeraniol. EC 1.14.13.152; MetaCyc RXN-8197
(+)-sabinene,NADPH:oxygen oxidoreductase (3-hydroxylating) (rxn16775): NADPH + O2 + H+ + (+)-Sabinene => H2O + NADP + (+)-cis-Sabinol. EC 1.14.13.153; KEGG R09935; MetaCyc RXN-12970; Rhea 32499, 32500, 32501, 32502; also called (+)-sabinene 3-hydroxylase
erythromycin-B,NADPH:oxygen oxidoreductase (12-hydroxylating) (rxn03810): Abomacetin <=> Erythromycin B. EC 1.14.13.154; KEGG R05521; MetaCyc RXN-12926; not balanced as written (MI:O:-1)
erythromycin-D,NADPH:oxygen oxidoreductase (12-hydroxylating) (rxn03811): Erythromycin C <=> Erythromycin D. EC 1.14.13.154; KEGG R05522; MetaCyc RXN-12925; also called erythromycin 12 hydroxylase; not balanced as written (MI:O:-1)
erythromycin-D,NADPH:oxygen oxidoreductase (12-hydroxylating) (rxn39504): NADPH + O2 + H+ + Erythromycin D => H2O + NADP + Erythromycin C. EC 1.14.13.154; KEGG R05522; MetaCyc RXN-12925; Rhea 32631, 32632, 32633, 32634
1,8-cineole,NADPH:oxygen oxidoreductase (2-endo-hydroxylating) (rxn39921): NADPH + O2 + H+ + 1,8-Cineol => H2O + NADP + 6-endo-Hydroxycineole. EC 1.14.13.156; KEGG R08784
1,8-cineole,NADPH:oxygen oxidoreductase (2-exo-hydroxylating) (rxn39991): NADPH + O2 + H+ + 1,8-Cineol => H2O + NADP + 2-exo-Hydroxy-1,8-cineole. EC 1.14.13.157; KEGG R10076
calciol,NADPH:oxygen oxidoreductase (25-hydroxylating) (rxn39409): NADPH + O2 + H+ + Vitamin D3 => H2O + NADP + Calcidiol. EC 1.14.13.159; KEGG R03611
[(1R)-2,2,3-trimethyl-5-oxocyclopent-3-enyl]acetyl-CoA,NADPH:oxygen oxidoreductase (1,5-lactonizing) (rxn39980): NADPH + O2 + H+ + 2-Oxo-delta3-4,5,5-trimethylcyclopentenylacetyl-CoA => H2O + NADP + [(2R)-3,3,4-Trimethyl-6-oxo-3,6-dihydro-1H-pyran-2-yl]acetyl-CoA. EC 1.14.13.160; KEGG R10044
(+)-camphor,NADPH:oxygen oxidoreductase (6-exo-hydroxylating) (rxn39981): NADPH + O2 + H+ + D-Camphor => H2O + NADP + (+)-6-exo-Hydroxycamphor. EC 1.14.13.161; KEGG R10045
4-(6-hydroxypyridin-3-yl)-4-oxobutanoate,NADH:oxygen oxidoreductase (3-hydroxylating, succinate semialdehyde releasing) (rxn39954): 2 NADH + O2 + 2 H+ + 6-Hydroxy-3-succinoylpyridine => H2O + 2 NAD + 4-Oxobutanoate + 2,5-Dihydroxypyridine. EC 1.14.13.163; KEGG R09472; MetaCyc RXN-13081; Rhea 33927, 33928, 33929, 33930
N-(omega)-Hydroxyarginine,NADPH:oxygen oxidoreductase (nitric-oxide-forming) (rxn14091): NADPH + 2 O2 + 2 N-(omega)-Hydroxyarginine => 2 H2O + NADP + H+ + 2 Citrulline + 2 NO. EC 1.14.13.165, 1.14.13.39; KEGG R00111; also called N-(omega)-Hydroxyarginine,NADPH:oxygen oxidoreductase(nitric-oxide-forming)
4-nitrocatechol monooxygenase (rxn22276): O2 + 4-Nitrocatechol + NADH-P-OR-NOP <=> H2O + Nitrite + Hydroxybenzoquinone + NAD-P-OR-NOP. EC 1.14.13.166; MetaCyc RXN-11965
4-nitrophenol 4-monooxygenase (rxn25117): O2 + H+ + PNP + NADH-P-OR-NOP <=> H2O + Nitrite + Chinone + NAD-P-OR-NOP. EC 1.14.13.167; MetaCyc RXN-8739
1-deoxy-11-oxopentalenate,NADH:oxygen oxidoreductase (pentalenolactone-D forming) (rxn40043): NADPH + O2 + H+ + 1-Deoxy-11-oxopentalenate => H2O + NADP + Pentalenolactone D. EC 1.14.13.170; KEGG R10154
1-deoxy-11-oxopentalenate,NADH:oxygen oxidoreductase (neopentalenolactone-D forming) (rxn40044): NADPH + O2 + H+ + 1-Deoxy-11-oxopentalenate => H2O + NADP + Neopentalenolactone D. EC 1.14.13.171; KEGG R10155
11-oxo-beta-amyrin,NADPH:oxygen oxidoreductase (30-hydroxylating) (rxn40147): NADPH + O2 + H+ + 11-Oxo-beta-amyrin => H2O + NADP + 30-Hydroxy-11-oxo-beta-amyrin. EC 1.14.13.173; KEGG R10313
RXN-9481.c (rxn25605): NADPH + O2 + H+ + (1'S)-averantin => H2O + NADP + (1'S,5'S)-hydroxyaverantin. EC 1.14.13.174; KEGG R10317; MetaCyc RXN-9481; also called (1'S)-averantin,NADPH:O2 oxidoreductase (5'-hydroxylating)
RXN-9481.v (rxn25606): NADPH + O2 + H+ + (1'S)-averantin => H2O + NADP + (1'S,5'S)-hydroxyaverantin. EC 1.14.13.174; KEGG R10317; MetaCyc RXN-9481; also called (1'S)-averantin,NADPH:O2 oxidoreductase (5'-hydroxylating); obsolete duplicate of rxn25605
RXN-9497.c (rxn25625): 2 NADPH + 2 O2 + 2 H+ + O-Methylsterigmatocystin => H2O + 2 NADP + CO2 + Methanol + Aflatoxin B1. EC 1.14.13.175; KEGG R10319; MetaCyc RXN-9497; also called 8-O-methylsterigmatocystin,NADPH:O2 oxidoreductase (aflatoxin-B forming)
RXN-9497.v (rxn25626): 2 NADPH + 2 O2 + 2 H+ + O-Methylsterigmatocystin => H2O + 2 NADP + CO2 + Methanol + Aflatoxin B1. EC 1.14.13.175; KEGG R10319; MetaCyc RXN-9497; also called 8-O-methylsterigmatocystin,NADPH:O2 oxidoreductase (aflatoxin-B forming); obsolete duplicate of rxn25625
tryprostatin B,NADPH:oxygen oxidoreductase (6-hydroxytryprostatin B-forming) (rxn40153): NADPH + O2 + H+ + Tryprostatin B => H2O + NADP + 6-Hydroxytryprostatin B. EC 1.14.13.176; KEGG R10321
fumitremorgin C,NADPH:oxygen oxidoreductase (12alpha,13alpha-dihydroxyfumitremorgin C-forming) (rxn40219): 2 NADPH + 2 O2 + 2 H+ + Fumitremorgin C => 2 H2O + 2 NADP + 12alpha,13alpha-Dihydroxyfumitremorgin C. EC 1.14.13.177; KEGG R10414
RXN-12485.c (rxn22941): O2 + H+ + 1-Methylxanthine + NADH-P-OR-NOP <=> H2O + Formaldehyde + XAN + NAD-P-OR-NOP. EC 1.14.13.178; MetaCyc RXN-12485, RXN-13111
caffeine N3-demethylase (NADPH) (rxn40540): O2 + H+ + Caffeine + NADH-P-OR-NOP <=> H2O + Formaldehyde + Paraxanthine + NAD-P-OR-NOP. EC 1.14.13.179; MetaCyc RXN-13106
aklavinone,NADPH:oxygen oxidoreductase (12-hydroxylating) (rxn39750): NADPH + O2 + H+ + Aklavinone => H2O + NADP + epsilon-Rhodomycinone. EC 1.14.13.180; KEGG R06683; MetaCyc RXN-14824; Rhea 37835, 37836, 37837, 37838
13-deoxydaunorubicin,NADPH:oxygen oxidoreductase (13-hydroxylating) (rxn39753): NADPH + O2 + H+ + Feudomycin A => H2O + NADP + 13-Dihydrodaunorubicin. EC 1.14.13.181; KEGG R06688; MetaCyc RXN-14829; Rhea 37851, 37852, 37853, 37854
13-dihydrodaunorubicin,NADPH:oxygen oxidoreductase (13-hydroxylating) (rxn39754): NADPH + O2 + H+ + 13-Dihydrodaunorubicin => 2 H2O + NADP + Daunomycin. EC 1.14.13.181; KEGG R06689; MetaCyc RXN-14830; Rhea 37847, 37848, 37849, 37850
2-heptyl-3-hydroxy-4(1H)-quinolone synthase (rxn22189): NADH + O2 + 2 H+ + 2-heptyl-4(1H)-quinolone => H2O + NAD + 2-Heptyl-3-hydroxy-quinolone. EC 1.14.13.182; KEGG R10467; MetaCyc RXN-11849; Rhea 37871, 37872, 37873, 37874; also called 2-heptyl-4(1H)-quinolone,NADH:oxygen oxidoreductase (3-hydroxylating)
dammarenediol-II,NADPH:O2 oxidoreductase (12beta-hydroxylating) (rxn40311): NADPH + O2 + H+ + Dammarenediol II => H2O + NADP + Protopanaxadiol. EC 1.14.13.183; KEGG R10540
protopanaxadiol,NADPH:O2 oxidoreductase (6alpha-hydroxylating) (rxn40346): NADPH + O2 + H+ + Protopanaxadiol => H2O + NADP + Protopanaxatriol. EC 1.14.13.184; KEGG R10591
R06462 (rxn04323): NADPH + O2 + H+ + YC-17 => H2O + NADP + Neomethymycin. EC 1.14.13.185; KEGG R06462; also called 10-deoxymethymycin,NADPH:oxygen oxidoreductase (pikromycin-forming)
20-oxo-5-O-beta-mycaminosyltylactone,NADPH:oxygen oxidoreductase (23-hydroxylating) (rxn40402): NADPH + O2 + H+ + 20-Oxo-5-O-beta-mycaminosyltylactone => H2O + NADP + 5-O-beta-D-Mycaminosyltylonolide. EC 1.14.13.186; KEGG R10656
dTDP-beta-L-evernosamine,NADPH:oxygen oxidoreductase (N-hydroxylating) (rxn40406): NADPH + O2 + dTDP-beta-L-evernosamine => H2O + NADP + dTDP-N-hydroxy-beta-L-evernosamine. EC 1.14.13.187; KEGG R10662; MetaCyc RXN-15228; Rhea 40559, 40560, 40561, 40562
dTDP-beta-L-evernosamine,NADPH:oxygen oxidoreductase (N-hydroxylating) (rxn40408): 2 NADPH + 2 O2 + H+ + dTDP-beta-L-evernosamine => 3 H2O + 2 NADP + dTDP-2,3,6-trideoxy-3-C-methyl-4-O-methyl-3-nitroso-beta-L-arabino-hexopyranose. EC 1.14.13.187; KEGG R10664; MetaCyc RXN-15230; Rhea 40555, 40556, 40557, 40558
5-methyl-1-naphthoate,NADPH:oxygen oxidoreductase (3-hydroxylating) (rxn40459): NADPH + O2 + H+ + 5-Methyl-1-naphthoate => H2O + NADP + 3-Hydroxy-5-methyl-1-naphthoate. EC 1.14.13.189; KEGG R10725; MetaCyc RXN-15303; Rhea 41452, 41453, 41454, 41455
miltiradiene,NADPH:oxygen oxidoreductase (ferruginol forming) (rxn40461): 2 NADPH + 2 O2 + 2 H+ + miltiradiene => 3 H2O + 2 NADP + Ferruginol. EC 1.14.13.190; KEGG R10727
unnamed reaction (rxn46622): NADPH + O2 + H+ + dehydroabietadiene => H2O + NADP + Ferruginol. EC 1.14.13.190; MetaCyc RXN-16786
phylloquinone,NADPH:oxygen oxidoreductase (omega-hydroxyphylloquinone forming) (rxn40462): NADPH + O2 + H+ + Vitamin K1 => H2O + NADP + omega-Hydroxyphylloquinone. EC 1.14.13.194; KEGG R10728
unnamed reaction (rxn42682): NADPH + O2 + Ornithine => H2O + NADP + N5-hydroxy-L-ornithine. EC 1.14.13.195; MetaCyc RXN-11128; Rhea 41508, 41509, 41510, 41511
unnamed reaction (rxn43345): O2 + Ornithine + NADH-P-OR-NOP <=> H2O + N5-hydroxy-L-ornithine + NAD-P-OR-NOP. EC 1.14.13.196; MetaCyc RXN-13783
unnamed reaction (rxn42166): 2 NADPH + 2 O2 + 2 H+ + Tetracenomycin B2 => H2O + 2 NADP + 8-Demethyltetracenomycin C. EC 1.14.13.200; MetaCyc RXN-15407
salicylyl-CoA 5-hydroxylase (rxn22091): NADH + O2 + H+ + 2-hydroxybenzoyl-CoA => H2O + NAD + gentisyl-CoA. EC 1.14.13.209; MetaCyc RXN-11740; Rhea 48008, 48009, 48010, 48011
unnamed reaction (rxn44349): O2 + 4-Methyl-5-nitrocatechol + NADH-P-OR-NOP <=> H2O + Nitrite + 2-Hydroxy-5-methylquinone + NAD-P-OR-NOP. EC 1.14.13.210; MetaCyc RXN-8821
unnamed reaction (rxn41214): O2 + H+ + NADH-P-OR-NOP + 3-[(4-methylpiperazin-1-yl)iminomethyl]rifamycin <=> H2O + NAD-P-OR-NOP + 2'-N-hydroxyrifampicin. EC 1.14.13.211; MetaCyc RXN-17329
trimethylurate monooxygenase (rxn47409): NADH + O2 + H+ + 1,3,7-Trimethyluric acid => H2O + NAD + 1,3,7-trimethyl-5-hydroxyisourate. EC 1.14.13.212; MetaCyc RXN-15454; Rhea 48992, 48993, 48994, 48995
unnamed reaction (rxn46399): NADH + O2 + H+ + protoasukamycin => H2O + NAD + 4-hydroxyprotoasukamycin. EC 1.14.13.215; MetaCyc RXN-17359; Rhea 49044, 49045, 49046, 49047
unnamed reaction (rxn48078): O2 + H+ + NADH-P-OR-NOP + (7S)-7-(1H-Indol-3-ylmethyl)-6,7-dihydroquinazolino[3,2-a][1,4]benzodiazepine-5,13-dione <=> H2O + NAD-P-OR-NOP + (12aR,17bS,18aS)-17b-Hydroxy-13,17b,18,18a-tetrahydro-11H-indolo[3',2':4,5]pyrrolo[2,1-c]quinazolino[3,2-a][1,4]benzodiazepine-5,11(12aH)-dione. EC 1.14.13.216; MetaCyc RXN-15799
unnamed reaction (rxn40970): O2 + H+ + protodeoxyviolaceinate + NADH-P-OR-NOP <=> H2O + protoviolaceinate + NAD-P-OR-NOP. EC 1.14.13.217; MetaCyc RXN-13341
1-hydroxyphenazine synthase (rxn13787): NADH + O2 + 2 H+ + phenazine-1-carboxylic acid => H2O + NAD + CO2 + 1-hydroxyphenazine. EC 1.14.13.218; MetaCyc RXN-17175; Rhea 53868, 53869, 53870, 53871
Resorcinol,NADPH:oxogen oxidoreductase (2-hydroxylating) (rxn03563): NADPH + O2 + H+ + Resorcin => H2O + NADP + Hydroxyquinol. EC 1.14.13.219, 1.14.13.7; KEGG R05249; MetaCyc RXN-17557; Rhea 48828, 48829, 48830, 48831
unnamed reaction (rxn42728): O2 + H+ + aurachin-C + NADH-P-OR-NOP <=> H2O + NAD-P-OR-NOP + 4-hydroxy-2-methyl-3-oxo-4-farnesyl-3,4-dihydroquinoline-1-oxide. EC 1.14.13.222; MetaCyc RXN-17335
unnamed reaction (rxn45048): NADH + O2 + H+ + 4-HMA-SibE-Proteins <=> H2O + NAD + 35-Di-OH-MA-SibE-Proteins. EC 1.14.13.223; MetaCyc RXN-17497
unnamed reaction (rxn41885): O2 + H+ + protoviolaceinate + NADH-P-OR-NOP <=> H2O + violaceinate + NAD-P-OR-NOP. EC 1.14.13.224; MetaCyc RXN-13342
unnamed reaction (rxn41695): NADPH + O2 + H+ + Cytochrome-c-L-methionine <=> H2O + NADP + Protein-L-methionine-R-S-oxides. EC 1.14.13.225; MetaCyc RXN-17512, RXN-17513
acetone,NADPH:oxygen oxidoreductase (rxn40443): NADPH + O2 + H+ + Acetone => H2O + NADP + Devoton. EC 1.14.13.226; KEGG R10704; MetaCyc RXN-17567; Rhea 49988, 49989, 49990, 49991
propane,NADH:oxygen oxidoreductase (rxn40441): NADH + O2 + H+ + Propane => H2O + NAD + 2-Propanol. EC 1.14.13.227; KEGG R10702; MetaCyc RXN-17568; Rhea 49992, 49993, 49994, 49995
unnamed reaction (rxn48336): NADPH + O2 + H+ + Jasmonate => H2O + NADP + E-12-hydroxyjasmonate. EC 1.14.13.228; MetaCyc RXN-10450; Rhea 49984, 49985, 49986, 49987
unnamed reaction (rxn41062): NADPH + O2 + H+ + 2-methyl-2-propanol => H2O + NADP + 2-methyl-1,2-propanediol. EC 1.14.13.229; MetaCyc RXN-17610; Rhea 50012, 50013, 50014, 50015
unnamed reaction (rxn41418): NADH + O2 + H+ + butane => H2O + NAD + n-Butanol. EC 1.14.13.230; MetaCyc RXN-17638; Rhea 50000, 50001, 50002, 50003
unnamed reaction (rxn41600): NADPH + O2 + H+ + GAR 936 => H2O + NADP + 11-hydroxytigecycline. EC 1.14.13.231; MetaCyc RXN-17969; Rhea 61448, 61449, 61450, 61451
unnamed reaction (rxn44542): NADPH + O2 + H+ + 12-Dehydrotetracycline => H2O + NADP + 5a,11a-Dehydrooxytetracycline. EC 1.14.13.234; MetaCyc RXN-17976; Rhea 50388, 50389, 50390, 50391
unnamed reaction (rxn41468): NADH + O2 + H+ + Indoleacetate => H2O + NAD + (2-hydroxy-1H-indol-3-yl)acetate. EC 1.14.13.235; MetaCyc RXN-14711
unnamed reaction (rxn43030): NADH + O2 + H+ + 4-Fluorophenol => H2O + NAD + 4-Fluorocatechol. EC 1.14.13.236; MetaCyc RXN-18391
unnamed reaction (rxn41495): NADPH + O2 + H+ + Glucolesquerellin => H2O + NADP + 6-methylsulfinylhexyl glucosinolate. EC 1.14.13.237; MetaCyc RXNQT-4336
unnamed reaction (rxn41998): O2 + H+ + gamma-butyrobetaine + NADH-P-OR-NOP <=> H2O + 4-Oxobutanoate + (CH3)3N + NAD-P-OR-NOP. EC 1.14.13.239; MetaCyc RXN-18258
unnamed reaction (rxn40891): NADPH + O2 + H+ + 2-Polyprenyl-Phenol <=> H2O + NADP + 3-Polyrenyl-benzene-1-2-diols. EC 1.14.13.240; MetaCyc RXN-18459
unnamed reaction (rxn45636): O2 + 3-Hydroxy-2-methylpyridine-5-carboxylate + NADH-P-OR-NOP <=> NAD-P-OR-NOP + (2E)-2-(acetamidomethylene)succinate. EC 1.14.13.242; MetaCyc 1.14.12.4-RXN